Activation of mTOR Signaling Pathway in Hepatocellular Carcinoma
Activation of mTOR Signaling Pathway in Hepatocellular Carcinoma. Gustavo Ferrín, et al. Int J Mol Sci. 2020 Feb;21(4):1266. PMC7072933, F1

(A) A simple scheme of the mammalian target of rapamycin (mTOR) signaling pathway showing action sites for rapalogs and currently available compounds for patients with chronic liver disease, like sorafenib or ursodeoxycholic acid (UDCA), which have been shown to prevent liver damage by interfering with the mTOR pathway. (B) Common causes of cirrhosis and HCC such as alcoholic liver disease, chronic viral hepatitis (B,C), non-alcoholic steatohepatitis and cholestatic liver diseases exert liver damage by causing an abnormal regulation of the mTOR signaling pathway in hepatocytes, which in turn regulates cellular lipid metabolism, autophagy and lysosome biogenesis or cellular growth and proliferation. Green, indicates mTOR pathway activation; Red, indicates mTOR pathway repression; arrowhead, activation; roundhead, inhibition.

Automatic matches of the figure's words to Homo sapiens gene names (unchecked): MTOR, TSC2, TSC1, RHEB, NDUFA13
